MNXR116578: RXN-10899.c

Reaction: NADH + H(+) + (2S)-3-hydroxy-1-(4-hydroxy-3-methoxyphenyl)-2-(2-methoxyphenoxy)propan-1-one = (+)-(alphaR,betaS)-guaiacylglycerol-beta-guaiacyl ether + NAD(+)
Mass and charge balanced.
Compounds:
- NADH (MNXM10; chebi:57945), C21H27N7O14P2, charge -2, SMILES NC(=O)C1=CN([C@@H]2O[C@H](COP(=O)([O-])OP(=O)([O-])OC[C@H]3O[C@@H](N4C=NC5=C4N=CN=C5N)[C@H](O)[C@@H]3O)[C@@H](O)[C@H]2O)C=CC1
- H(+) (MNXM1; mnx:PROTON), H, charge 1, SMILES [H+]
- (2S)-3-hydroxy-1-(4-hydroxy-3-methoxyphenyl)-2-(2-methoxyphenoxy)propan-1-one (MNXM7906; metacycM:CPD-11871), C17H18O6, charge 0, SMILES COC1=C(O)C=CC(C(=O)[C@H](CO)OC2=C(OC)C=CC=C2)=C1
- (+)-(alphaR,betaS)-guaiacylglycerol-beta-guaiacyl ether (MNXM13410; metacycM:CPD-11868), C17H20O6, charge 0, SMILES COC1=C(O)C=CC([C@@H](O)[C@H](CO)OC2=C(OC)C=CC=C2)=C1
- NAD(+) (MNXM8; chebi:57540), C21H26N7O14P2, charge -1, SMILES NC(=O)C1=CC=C[N+]([C@@H]2O[C@H](COP(=O)([O-])OP(=O)([O-])OC[C@H]3O[C@@H](N4C=NC5=C4N=CN=C5N)[C@H](O)[C@@H]3O)[C@@H](O)[C@H]2O)=C1

The same reaction in each source database:
- MetaCyc RXN-10899: (+)-(alphaR,betaS)-guaiacylglycerol-beta-guaiacyl ether + NAD+ => (2S)-3-hydroxy-1-(4-hydroxy-3-methoxyphenyl)-2-(2-methoxyphenoxy)propan-1-one + NADH + H+
- ModelSEED rxn21203 (RXN-10899.c): NAD + (+)-(alphaR,betaS)-GGE = NADH + H+ + (+)-(betaS)-MPHPV
